Organism: Bartonella tribocorum (strain DSM 28219 / CCUG 45778 / CIP 105476 / IBS 506)

Sub-pathway: L-seryl-tRNA(Sec) from L-serine and tRNA(Sec)
Step 1 of 1: Serine--tRNA ligase, gene serS (BT_0844), UniProt A9IS21, EC 6.1.1.11
  tRNA(Ser) + L-serine + ATP = L-seryl-tRNA(Ser) + AMP + diphosphate + H(+) [RHEA:12292]
  tRNA(Sec) + L-serine + ATP = L-seryl-tRNA(Sec) + AMP + diphosphate + H(+) [RHEA:42580]
  Location: Cytoplasm
  Function: Catalyzes the attachment of serine to tRNA(Ser). Is also able to aminoacylate tRNA(Sec) with serine, to form the misacylated tRNA L-seryl-tRNA(Sec), which will be further converted into selenocysteinyl-tRNA(Sec).
  Evidence for the pathway: by sequence model

Pathway: selenocysteinyl-tRNA(Sec) biosynthesis (aminoacyl-trna biosynthesis) in Bartonella tribocorum (strain DSM 28219 / CCUG 45778 / CIP 105476 / IBS 506).
